Reaction: 3beta-Hydroxysterol (MNXM729150) + Triglyceride (MNXM732994) = 1,2-Diacyl-sn-glycerol (MNXM738571) + 3beta-Hydroxysterol ester (MNXM92959)
Not balanced or not checked.
Compounds:
- 3beta-Hydroxysterol (MNXM729150; seedM:cpd01808), C17H28O, charge 0, SMILES O[C@H]1CCC2C(CCC3C4CCCC4CCC23)C1
- Triglyceride (MNXM732994; seedM:cpd11677), C6H5O6*3, charge 0, SMILES [*]C(=O)OCC(COC([*])=O)OC([*])=O
- 1,2-Diacyl-sn-glycerol (MNXM738571; seedM:cpd11423), C5H6O5*2, charge 0, SMILES [*]C(=O)OCC(CO)OC([*])=O
- 3beta-Hydroxysterol ester (MNXM92959; seedM:cpd02256), C18H27O2*, charge 0, SMILES [*]C(=O)O[C@H]1CCC2C(CCC3C4CCCC4CCC23)C1

The same reaction in each source database:
- ModelSEED: 3beta-Hydroxysterol + Triglyceride = 3beta-Hydroxysterol ester + 1,2-Diacyl-sn-glycerol

Names: Triacylglycerol:3beta-hydroxysterol O-acyltransferase; R04055; triacylglycerol--sterol O-acyltransferase
EC numbers: 2.3.1.77 (triacylglycerol--sterol O-acyltransferase)
Source identifiers: ModelSEED rxn06569
MetaNetX MNXR135289
